ADRA1B: pathway-derived functional interactions
Reactome functional interaction network. Organism: Homo sapiens.

- ADRA1B is acted on by [activation] GRK2.
- ADRA1B is acted on by [catalysis, shared input] CYSLTR1, CYSLTR2.
- ADRA1B is acted on by [expression control] NFIX, NR3C1.
- ADRA1B is functionally linked, without direction, to [same complex, same reaction] CCL11, EDN1.
- ADRA1B is functionally linked, without direction, to [same complex, shared input] CCL4, F2, FLJ00404, GNA11, GNA12, GNA13, GNA14, GNA15, GNAQ, GNB1, GNG2.
- ADRA1B is functionally linked, without direction, to [same complex] GNAS, GNGT1.
- ADRA1B is functionally linked, without direction, to [shared input] ADRA1A, ADRA1D.